Reaction: 11-cis-retinol (MNXM1363772) + a fatty acid (MNXM739618) = an 11-cis-retinyl ester (MNXM9666) + H2O (WATER)
Not balanced or not checked.

The same reaction in each source database:
- MetaCyc: an 11-cis-retinyl ester + H2O => 11-cis-retinol + a fatty acid

Names: retinyl ester hydrolase; 11-cis-retinyl-palmitate hydrolase
EC numbers: 3.1.1.63 (11-cis-retinyl-palmitate hydrolase)
Source identifiers: MetaCyc RXN-12564
MetaNetX MNXR117636
